# 2,4-Dihydroxycinnamoyl-CoA <=> Umbelliferone + CoA
KEGG reaction R12310

## Equation
2,4-Dihydroxycinnamoyl-CoA <=> Umbelliferone + CoA

## Compounds
* CoA (C00010, C21H36N7O16P3S)
* Umbelliferone (C09315, C9H6O3)
* 2,4-Dihydroxycinnamoyl-CoA (C22070, C30H42N7O19P3S)

## Pathways
* Biosynthesis of various plant secondary metabolites (map00999)
* Biosynthesis of secondary metabolites (map01110)

## Comment
* spontaneous
